RHEA:66568: (2E,6E,10E,14E)-geranylfarnesol + H2O = preluffariellolide A

Left side:
- (2E,6E,10E,14E)-geranylfarnesol: CHEBI:167138; formula C25H42O, charge 0; SMILES CC(C)=CCC/C(C)=C/CC/C(C)=C/CC/C(C)=C/CC/C(C)=C/CO
- H2O [water]: CHEBI:15377; formula H2O, charge 0; SMILES O
Right side:
- preluffariellolide A: CHEBI:167177; formula C25H44O2, charge 0; SMILES C/C(=C\CO)CC/C=C(\C)CC/C=C(\C)CC[C@H]1C(C)(C)CCC[C@]1(C)O
Reaction SMILES (left to right): CC(C)=CCC/C(C)=C/CC/C(C)=C/CC/C(C)=C/CC/C(C)=C/CO.[H]O[H]>>C/C(=C\CO)CC/C=C(\C)CC/C=C(\C)CC[C@H]1C(C)(C)CCC[C@]1(C)O
Status: approved, chemically balanced.

Literature: PMID:24200803
